Target: SPTY2D1
Organism: Homo sapiens
Identifier: Q68D10
Protein name: Protein SPT2 homolog

Regulation collected from pathway and interaction resources:
1. FOXP3 (Forkhead box protein P3) regulates transcription of SPTY2D1 [HTRIdb; PMID 20554955]

Intercellular roles and location: intracellular